alpha-cyclopiazonate detoxification (MetaCyc pathway; reactions matched in BKMS-react)

-  (EC 1.14.14): alpha-cyclopiazonate + reduced [NADPH-hemoprotein reductase] + dioxygen = 2-oxocyclopiazonate + oxidized [NADPH-hemoprotein reductase] + H2O
   note: natural substrates, generic, protein
   ids: MetaCyc RXN-15836
Gene names in square brackets are Swiss-Prot proteins with that EC number.